Altered pancreatic beta cell mechanism silencing alpha and delta cells
A possible primary cause of cancer: deficient cellular interactions in endocrine pancreas. Maurice Israël. Mol Cancer. 2012;11:63-63. PMC3438135, F1

Altered pancreatic beta cell mechanism silencing alpha and delta cells. A: right, anabolic hormones: In hyperglycemia, beta cells release insulin; tyrosine kinase receptors elicit glucose uptake, synthetic processes, cells divide. Enzymes are dephosphorylated: PK, PDH, glycogensynthase are switched on, phosphorylase a, HSL are off; glycogen and lipids increase. These effects are induced via (PKB). Citratesynthase is active, controlled by NADH. Anabolic beta cells turn off with GABA- Zn2+ catabolic alpha cells. A: left, catabolic hormones: In hypoglycemia alpha cells release glucagon; adrenals release epinephrine. GS-coupled receptors activate adenylate cyclase, (PKA) phosphorylates enzymes: phosphorylase a, is switched on, hydrolyses glycogen; glycogensynthase is off. Neoglucogenesis is activated; (PK) and PDH blockade orient the pathway, sparing pyruvate for neoglucogenesis. Glucagon elicits (CRH) (ACTH) release triggering glucocorticoid-cortisol release from adrenals. Cortisol induces muscle proteolysis, providing amino acids for neoglucogenesis. Citratesynthase inhibition spares oxaloacetate for neoglucogenesis. Phosphorylated (HSL) provides fatty acids, giving ketone bodies. B: Cancer hybrid metabolism: GABA release interruption from beta cells, cancels alpha cells inhibition, eliciting a hybrid catabolism-anabolism 1- In tumor cells, insulin induces mitosis and anabolism via PKB; citratesynthase is activate. But glucagon and epinephrine elicit, via PKA, phosphorylation and inhibition of PK and PDH. Low GABA increases epinephrine, inhibits somatostatin; reinforcing Growth Hormone-IGF- insulin actions. 2- In stores, catabolic hormones trigger proteolysis and lipolysis. 3- Metabolism is rewired below PK and PDH bottlenecks: tumor citratesynthase pulls the glucose flux; receiving oxaloacetate via (PEPCK), while acetylCoA comes from ketone bodies or fatty acids oxidized in peroxisomes (their mitochondrial transport is blocked by malonate forming tumor fatty acids via acetylCoA carboxylase). ATPcitratelyase receives the mitochondrial citrate efflux. Diverted from neoglucogenesis, amino acids form tumor proteins, feed lactatedehydrogenase via alanine transamination.

Candidate Homo sapiens genes, from OCR of the figure and alias matching: CA1, CRH, PI3, TH, MAPDA, IDS
